# ATP:dephopho-[[hydroxymethylglutaryl-CoA reductase (NADPH)] kinase] phopshotransferase
KEGG reaction R04589

## Equation
ATP + Dephospho-[[hydroxymethylglutaryl-CoA reductase (NADPH)]kinase] <=> ADP + [[Hydroxymethylglutaryl-CoA reductase (NADPH)]kinase]

## Compounds
* ATP (C00002, C10H16N5O13P3)
* ADP (C00008, C10H15N5O10P2)
* [[Hydroxymethylglutaryl-CoA reductase (NADPH)]kinase] (C04749)
* Dephospho-[[hydroxymethylglutaryl-CoA reductase (NADPH)]kinase] (C04816)

## Substrate-product pairs
* ATP / ADP (RC00002)

## Enzymes
* dephospho-[reductase kinase] kinase (EC 2.7.11.3)
